Reaction: NAD+ + L-Xylose <-> NADH + H+ + L-Xylono-1,5-lactone (SABIO-RK)

Sus scrofa: D-threo-aldose 1-dehydrogenase (EC 1.1.1.122). Source: Isolation of diphosphopyridine nucleotide-dependent L-fucose dehydrogenase from pork liver (PMID 4309152).
  - L-Xylose + NAD+ => NADH + H+ + L-Xylono-1,5-lactone; tissue liver; rate law Michaelis-Menten; pH 8, 37 °C; Km(L-Xylose) 0.044 M, concentration(NAD+) 0.0005 M, concentration(unknown compound) 0.0027 mg/ml, concentration(L-Xylose) 0 to 0.0025 M